# Asfotase alfa (USAN/INN)
KEGG drug D10595
Also called: Asfotase alfa (genetical recombination) (JAN); Strensiq (TN)

[Properties]
* Formula: C7108H11008N1968O2206S56
* Exact mass: 161023.4052
* Mol weight: 161123.08
* Type: Peptide Enzyme replacement therapy product
* Sequence: LVPEKEKDPK YWRDQAQETL KYALELQKLN TNVAKNVIMF LGDGMGVSTV TAARILKGQL HHNPGEETRL EMDKFPFVAL SKTYNTNAQV PDSAGTATAY LCGVKANEGT VGVSAATERS RCNTTQGNEV TSILRWAKDA GKSVGIVTTT RVNHATPSAA YAHSADRDWY SDNEMPPEAL SQGCKDIAYQ LMHNIRDIDV IMGGGRKYMY PKNKTDVEYE SDEKARGTRL DGLDLVDTWK SFKPRYKHSH FIWNRTELLT LDPHNVDYLL GLFEPGDMQY ELNRNNVTDP SLSEMVVVAI QILRKNPKGF FLLVEGGRID HGHHEGKAKQ ALHEAVEMDR AIGQAGSLTS SEDTLTVVTA DHSHVFTFGG YTPRGNSIFG LAPMLSDTDK KPFTAILYGN GPGYKVVGGE RENVSMVDYA HNNYQAQSAV PLRHETHGGE DVAVFSKGPM AHLLHGVHEQ NYVPHVMAYA ACIGANLGHC APASSLKDKT HTCPPCPAPE LLGGPSVFLF PPKPKDTLMI SRTPEVTCVV VDVSHEDPEV KFNWYVDGVE VHNAKTKPRE EQYNSTYRVV SVLTVLHQDW LNGKEYKCKV SNKALPAPIE KTISKAKGQP REPQVYTLPP SREEMTKNQV SLTCLVKGFY PSDIAVEWES NGQPENNYKT TPPVLDSDGS FFLYSKLTVD KSRWQQGNVF SCSVMHEALH NHYTQKSLSL SPGKDIDDDD DDDDDD (Disulfide bridge: 122-184, 472-480, 493-493', 496-496', 528-588, 634-692, 122'-184', 472'-480', 528'-588', 634'-692')

[Efficacy]
* Enzyme replacement (akaline phosphatase)

[Diseases]
* Hypophosphatasia

[Targets]
* ALPL* [HSA_VAR:249v1]

[Pathways of the targets]
* Thiamine metabolism (hsa00730)
* Folate biosynthesis (hsa00790)

[Classification]
* Anatomical Therapeutic Chemical (ATC) classification > A ALIMENTARY TRACT AND METABOLISM > A16 OTHER ALIMENTARY TRACT AND METABOLISM PRODUCTS > A16A OTHER ALIMENTARY TRACT AND METABOLISM PRODUCTS > A16AB Enzymes > A16AB13 Asfotase alfa
* USP drug classification > Genetic, Enzyme, or Protein Disorder: Replacement, Modifiers, Treatment > Asfotase Alfa
* Therapeutic category of drugs in Japan > 3  Agents affecting metabolism > 39  Other agents affecting metabolism > 395  Enzyme preparations > 3959  Others
* Target-based classification of drugs > Enzymes > Hydrolases (EC3) > Phosphatases > ALPL* [HSA_VAR:249v1]
* New drug approvals in the USA [br08319.html] > New molecular entities and new therapeutic biological products
* New drug approvals in Europe [br08329.html] > European public assessment reports (EPAR) authorised medicine
* New drug approvals in Japan [br08318.html] > Drugs with new active ingredients
* New drug approvals in the USA, Europe and Japan [br08328.html] > Approval dates by FDA, EMA and PMDA
* Pharmacogenomic biomarkers [br08341.html] > Germline mutations in genetic disorder treatments

[Comment]
* Therapeutic category: 3959
* ATC code: A16AB13
* Product: D10595<JP/US>

[Cross-references]
* CAS: 1174277-80-5
* PubChem: 254741557
